Ureide biosynthesis
Oryza sativa pathway, WikiPathways WP617
Classified as: classic metabolic pathway

This pathway describes the synthesis of allantoic acid from inosine-5'-phosphate.

Interactions (the order is not curated; it follows the arrows of the diagram):
1. Inosine-5'-phosphate + (H₂O, NAD+) leads to xanthosine-5-phosphate + NADH (catalysed by IMP dehydrogenase)
2. xanthosine-5-phosphate + H₂O leads to Xanthosine + Phosphate
3. Xanthosine + Phosphate leads to Xanthine + Ribose 1-phosphate
4. Xanthine + (H₂O, NAD+) leads to Urate + NADH (catalysed by Xanthine dehydrogenase (XDH))
5. Urate + (H₂O, O₂) leads to 5-hydroxyisourate + H₂O₂ (catalysed by Urate oxidase)
6. 5-hydroxyisourate leads to 5-hydroxy-2-oxo-4-ureido-2,5-dihydro-1H imidazole-5-carboxylate (also taking part, side not shown in the drawing: H₂O)
7. 5-hydroxy-2-oxo-4-ureido-2,5-dihydro-1H imidazole-5-carboxylate leads to Allantoin + CO₂
8. Allantoin leads to Allantoic acid (also taking part, side not shown in the drawing: H₂O)

Genes and proteins (3): IMP dehydrogenase, Urate oxidase, XDH

Metabolites: H₂O (HMDB0002111), NADH (CHEBI:16908), Xanthosine (CHEBI:18107), Phosphate (CHEBI:18367), CO₂ (CHEBI:16526), Ribose 1-phosphate (CHEBI:16300), H₂O₂ (CHEBI:16240), 5-hydroxy-2-oxo-4-ureido-2,5-dihydro-1H imidazole-5-carboxylate (PubChem-compound 443736), Xanthine (CHEBI:17712), 5-hydroxyisourate (CHEBI:59562), Inosine-5'-phosphate (CHEBI:17202), NAD+ (CHEBI:15846), Urate (CHEBI:17775), Allantoin (CHEBI:15676), xanthosine-5-phosphate (CHEBI:15652), O₂ (CHEBI:15379), Allantoic acid (CHEBI:30837)

Diagram labels: Spontaneous
References:
- Schubert KR (1981) Enzymes of Purine Biosynthesis and Catabolism in Glycine max: I. COMPARISON OF ACTIVITIES WITH N(2) FIXATION AND COMPOSITION OF XYLEM EXUDATE DURING NODULE DEVELOPMENT. Plant Physiol. PMID 16662061
- Ohyama, T. et al. (1978) Incorporation of 15N into various nitrogenous compounds in intact soybean nodules after exposure to 15N(2) gas Plant physiology and biochemistry. DOI 10.1080/00380768.1978.10433132